MAD2L2 (MAD2 mitotic arrest deficient-like 2 (yeast))
Signalling relations curated in SPIKE. Organism: Homo sapiens.

- Member of: POLZ (complex); MAD2L/1/2 (family)
- Downstream: MAD2L2 inhibits (-) CDC20 by physical interaction [Chun 2010, PMID 20074045]
- Downstream: MAD2L2 inhibits (-) CDH1 by physical interaction [Chun 2010, PMID 20074045]
- Downstream: MAD2L2 activates (+) the regulation of ELK1 by JNK by physical interaction, acting on MAPK10 [Zhang 2007, PMID 17296730]
- Interacts with: KIAA1549L (Y2H) [PMID 14667819]; REV1 (Y2H) [PMID 11485998]; CDC27 (IP) [PMID 17719540]; CDH1 [PMID 11459826, 20074045]; ADAM9 (Y2H) [PMID 10527948, 17145710]; CDC20 (IP) [PMID 17719540, 20074045]; PRKRA (Y2H) [PMID 18624398]; REV3L (IP) [PMID 10660610]; PRRC2A (IP) [PMID 14667819, 16713569]; FZR1 (IP) [PMID 17719540]; ADAM15 (Y2H) [PMID 10531379, 17145710]